Organism: Homo sapiens

Receptors in cell-cell communication lists:
1. LTB4R2 (Leukotriene B4 receptor 2): listed by MetaLinksDB; metabolite binding; score 460

Ligand: 12-KETE